warangalone
Homo sapiens, Comparative Toxicogenomics Database, MeSH C105205

Warangalone analog results in decreased expression of protein:
- BCL2, CCND1, CDK4, KRAS, MMP2, MMP9, MYC, SLC2A1, SLC2A3, SLC2A4 (PMID 31054290)

Warangalone analog results in increased expression of protein:
- BAX, SQSTM1 (PMID 31054290)

Effects on cell and tissue processes:
- warangalone analog results in increased apoptotic process, in A549 Cells (PMID 31054290)
- warangalone analog results in decreased cell chemotaxis, in A549 Cells (PMID 31054290)
- warangalone analog results in decreased cell migration, in A549 Cells (PMID 31054290)
- warangalone analog inhibits the reaction [Chloroquine results in decreased cellular metabolic process], in A549 Cells (PMID 31054290)
- warangalone analog results in decreased cellular metabolic process, in A549 Cells (PMID 31054290)
- warangalone analog results in decreased cellular metabolic process, in Lung, Cell Line, Tumor (PMID 31054290)
- warangalone analog results in decreased cellular metabolic process, in Liver, Cell Line, Transformed (PMID 31054290)
- warangalone analog results in decreased cellular metabolic process, in Lung, Epithelial Cells, Cell Line, Transformed (PMID 31054290)
- [warangalone analog affects mitotic cell cycle process] which results in increased G0 to G1 transition, in A549 Cells (PMID 31054290)
- warangalone analog affects glucose import, in A549 Cells (PMID 31054290)
- [warangalone analog affects glucose import] which results in decreased uptake of 2-(N-(7-nitrobenz-2-oxa-1,3-diazol-4-yl)amino)-2-deoxyglucose, in A549 Cells (PMID 31054290)
- warangalone analog affects mitotic cell cycle process, in A549 Cells (PMID 31054290)
- [warangalone analog affects mitotic cell cycle process] which results in decreased mitotic S phase, in A549 Cells (PMID 31054290)
- warangalone analog results in increased necrotic cell death, in A549 Cells (PMID 31054290)
- warangalone analog results in increased protein lipidation, in A549 Cells (PMID 31054290)
